an inositol-1-phospho-N-(2-hydroxyacyl)-4R-hydroxysphingoid base + GDP-alpha-D-mannose = a mannosylinositol-1-phospho-N-(2-hydroxyacyl)-4R-hydroxysphingoid base + GDP + H(+)
Rhea reaction RHEA:55536

Left side:
- an inositol-1-phospho-N-(2-hydroxyacyl)-4R-hydroxysphingoid base [Ins-1-P-Cer-C(1−)]: CHEBI:74596; formula C12H21NO13PR2, charge -1; SMILES [1*][C@@H](O)[C@@H](O)[C@H](COP(=O)([O-])O[C@@H]1[C@H](O)[C@H](O)[C@@H](O)[C@H](O)[C@H]1O)NC(=O)C([2*])O
- GDP-alpha-D-mannose [GDP-α-D-mannose(2−)]: CHEBI:57527; formula C16H23N5O16P2, charge -2; SMILES Nc1nc2c(ncn2[C@@H]2O[C@H](COP(=O)([O-])OP(=O)([O-])O[C@H]3O[C@H](CO)[C@@H](O)[C@H](O)[C@@H]3O)[C@@H](O)[C@H]2O)c(=O)[nH]1
Right side:
- a mannosylinositol-1-phospho-N-(2-hydroxyacyl)-4R-hydroxysphingoid base [Man-1-6-Ins-1-P-Cer C(1−)]: CHEBI:74994; formula C18H31NO18PR2, charge -1; SMILES *C(O)C(=O)N[C@@H](COP(=O)([O-])O[C@@H]1[C@H](O)[C@H](O)[C@@H](O)[C@H](O)[C@H]1OC1O[C@H](CO)[C@@H](O)[C@H](O)[C@@H]1O)[C@H](O)[C@@H](*)O
- GDP [GDP(3−)]: CHEBI:58189; formula C10H12N5O11P2, charge -3; SMILES Nc1nc2c(ncn2[C@@H]2O[C@H](COP(=O)([O-])OP(=O)([O-])[O-])[C@@H](O)[C@H]2O)c(=O)[nH]1
- H(+) [hydron]: CHEBI:15378; formula H, charge 1; SMILES [H+]
Reaction SMILES (left to right): [1*][C@@H](O)[C@@H](O)[C@H](COP(=O)([O-])O[C@@H]1[C@H](O)[C@H](O)[C@@H](O)[C@H](O)[C@H]1O)NC(=O)C([2*])O.NC1=NC2=C(N=CN2[C@@H]2O[C@H](COP(=O)([O-])OP(=O)([O-])O[C@H]3O[C@H](CO)[C@@H](O)[C@H](O)[C@@H]3O)[C@@H](O)[C@H]2O)C(=O)N1>>*C(O)C(=O)N[C@@H](COP(=O)([O-])O[C@@H]1[C@H](O)[C@H](O)[C@@H](O)[C@H](O)[C@H]1OC1O[C@H](CO)[C@@H](O)[C@H](O)[C@@H]1O)[C@H](O)[C@@H](*)O.NC1=NC2=C(N=CN2[C@@H]2O[C@H](COP(=O)([O-])OP(=O)([O-])[O-])[C@@H](O)[C@H]2O)C(=O)N1.[H+]
Status: approved, chemically balanced.
Specific form of: an inositol-1-phosphophytoceramide + GDP-alpha-D-mannose = a mannosylinositol-1-phosphophytoceramide + GDP + H(+) (RHEA:33855)
General form of 1 reaction(s):
- an inositol-1-phospho-N-(2-hydroxyacyl)-4R-hydroxysphingoid base + GDP-alpha-D-mannose = an alpha-D-mannosylinositol-1-phospho-N-(2-hydroxyacyl)-4R-hydroxysphingoid base + GDP + H(+) (RHEA:66292)

Literature: PMID:9323360, PMID:12954640
